Pathway: D-galactose 6-phosphate degradation
Organism: Streptococcus sanguinis (strain SK36)

Class: Carbohydrate metabolism

Sub-pathway: D-tagatose 6-phosphate from D-galactose 6-phosphate
Step 1 of 1: Galactose-6-phosphate isomerase subunit LacB, gene lacB (SSA_1698), UniProt A3CPH6, EC 5.3.1.26
  aldehydo-D-galactose 6-phosphate = keto-D-tagatose 6-phosphate [RHEA:13033]
  Evidence for the pathway: by sequence model
